Curated chemical-gene interactions, Comparative Toxicogenomics Database
Organism: Sus scrofa

The compound results in increased expression of protein:
- ALOX5AP, MGST3 (PMID 21658425)

The compound results in decreased expression of protein:
- LTC4S (PMID 21658425)

Interactions in context:
- MK-886 inhibits the reaction [the compound results in increased expression of ALOX5AP protein] (PMID 21658425)
- U 0126 inhibits the reaction [the compound results in increased expression of ALOX5AP protein] (PMID 21658425)
- the compound results in increased cleavage of and results in increased activity of CASP3 protein (PMID 21658425)
- MK-886 inhibits the reaction [the compound results in increased cleavage of and results in increased activity of CASP3 protein] (PMID 21658425)
- U 0126 inhibits the reaction [the compound results in increased cleavage of and results in increased activity of CASP3 protein] (PMID 21658425)
- the compound results in increased phosphorylation of and results in increased activity of MAPK1 protein (PMID 21658425)
- U 0126 inhibits the reaction [the compound results in increased phosphorylation of and results in increased activity of MAPK1 protein] (PMID 21658425)
- the compound results in increased phosphorylation of and results in increased activity of MAPK3 protein (PMID 21658425)
- U 0126 inhibits the reaction [the compound results in increased phosphorylation of and results in increased activity of MAPK3 protein] (PMID 21658425)
- U 0126 inhibits the reaction [the compound results in increased expression of MGST3 protein] (PMID 21658425)

Compound: aristolochic acid I (MeSH C000228)
